A KEGG ortholog group

[Functional classification]
- KEGG Orthology (KO) > Not Included in Pathway or Brite > Unclassified: metabolism > Enzymes with EC numbers
- Enzymes > 2. Transferases > 2.3  Acyltransferases > 2.3.1  Transferring groups other than aminoacyl groups > 2.3.1.330  D-xylulose 5-phosphate:acyl-carrier protein glycolyltransferase system

Name of this ortholog: D-xylulose 5-phosphate:acyl-carrier protein glycolyltransferase system subunit beta
KEGG ortholog K28323
Symbol: napD, qncL
EC: 2.3.1.330

[Cross-references]
- COG: COG0022 COG05080

[References]
- Peng C et al. Hijacking a hydroxyethyl unit from a central metabolic ketose into a nonribosomal peptide assembly line. Proc Natl Acad Sci U S A 109:8540-5 (2012) doi:10.1073/pnas.1204232109
